# Cytochrome b (gene CYTB, UniProt Q45M48, BMDBP01501)

Organism: Bos taurus
Type: enzyme
General function: Energy production and conversion
Specific function: Component of the ubiquinol-cytochrome c reductase complex (complex III or cytochrome b-c1 complex) that is part of the mitochondrial respiratory chain. The b-c1 complex mediates electron transfer from ubiquinol to cytochrome c. Contributes to the generation of a proton gradient across the mitochondrial membrane that is then used for ATP synthesis.

## Associated metabolites
Heme